Causal activity model. Organism: Saccharomyces cerevisiae S288C.

1. dimethylallyltranstransferase activity, enabled by ERG20 [automatically integrated combinatorial: GO_REF:0000123]
   isopentenyl diphosphate(3-) + prenyl diphosphate(3-) => diphosphoric acid + geranyl diphosphate(3-) [GO_REF:0000123]
   occurs in: cytosol [GO_REF:0000123]
   part of: ergosterol biosynthetic process [GO_REF:0000123]
   provides input for step 2 (ERG20 (2E,6E)-farnesyl diphosphate synthase activity) [automatically integrated combinatorial: GO_REF:0000123]

2. (2E,6E)-farnesyl diphosphate synthase activity, enabled by ERG20 [automatically integrated combinatorial: GO_REF:0000123]
   isopentenyl diphosphate(3-) + geranyl diphosphate(3-) => 2-trans,6-trans-farnesyl diphosphate(3-) + diphosphoric acid [GO_REF:0000123]
   occurs in: cytosol [GO_REF:0000123]
   part of: ergosterol biosynthetic process [GO_REF:0000123]
   provides input for step 3 (ERG9 squalene synthase [NAD(P)H] activity) [automatically integrated combinatorial: GO_REF:0000123]

3. squalene synthase [NAD(P)H] activity, enabled by ERG9 [automatically integrated combinatorial: GO_REF:0000123]
   2-trans,6-trans-farnesyl diphosphate(3-) => diphosphoric acid + presqualene diphosphate(3-) [GO_REF:0000123]
   occurs in: cytosol [GO_REF:0000123]
   part of: ergosterol biosynthetic process [GO_REF:0000123]
   provides input for step 4 (ERG9 squalene synthase [NAD(P)H] activity) [automatically integrated combinatorial: GO_REF:0000123]

4. squalene synthase [NAD(P)H] activity, enabled by ERG9 [automatically integrated combinatorial: GO_REF:0000123]
   NAD(P)H + hydron + presqualene diphosphate(3-) => NAD(P)(+) + squalene + diphosphoric acid [GO_REF:0000123]
   occurs in: cytosol [GO_REF:0000123]
   part of: ergosterol biosynthetic process [GO_REF:0000123]
   provides input for step 5 (ERG1 squalene monooxygenase activity) [automatically integrated combinatorial: GO_REF:0000123]

5. squalene monooxygenase activity, enabled by ERG1 [automatically integrated combinatorial: GO_REF:0000123]
   dioxygen + squalene => water + (S)-2,3-epoxysqualene [GO_REF:0000123]
   occurs in: cytosol [GO_REF:0000123]
   part of: ergosterol biosynthetic process [GO_REF:0000123]
   provides input for step 6 (ERG7 lanosterol synthase activity) [automatically integrated combinatorial: GO_REF:0000123]

6. lanosterol synthase activity, enabled by ERG7 [automatically integrated combinatorial: GO_REF:0000123]
   (S)-2,3-epoxysqualene => lanosterol [GO_REF:0000123]
   occurs in: cytosol [GO_REF:0000123]
   part of: ergosterol biosynthetic process [GO_REF:0000123]
   provides input for step 7 (ERG11 sterol 14-demethylase activity) [automatically integrated combinatorial: GO_REF:0000123]

7. sterol 14-demethylase activity, enabled by ERG11 [automatically integrated combinatorial: GO_REF:0000123]
   dioxygen + lanosterol => water + hydron + formate + 4,4-dimethyl-5alpha-cholesta-8,14,24-trien-3beta-ol [GO_REF:0000123]
   occurs in: cytosol [GO_REF:0000123]
   part of: ergosterol biosynthetic process [GO_REF:0000123]
   provides input for step 8 (ERG24 Delta14-sterol reductase activity) [automatically integrated combinatorial: GO_REF:0000123]

8. Delta14-sterol reductase activity, enabled by ERG24 [automatically integrated combinatorial: GO_REF:0000123]
   hydron + 4,4-dimethyl-5alpha-cholesta-8,14,24-trien-3beta-ol + NADPH(4-) => 14-demethyllanosterol + NADP(3-) [GO_REF:0000123]
   occurs in: cytosol [GO_REF:0000123]
   part of: ergosterol biosynthetic process [GO_REF:0000123]
   provides input for step 9 (ERG25 C-4 methylsterol oxidase activity) [automatically integrated combinatorial: GO_REF:0000123]

9. C-4 methylsterol oxidase activity, enabled by ERG25 [automatically integrated combinatorial: GO_REF:0000123]
   hydron + dioxygen + 14-demethyllanosterol + ferrocytochrome b5 => water + 4alpha-hydroxymethyl-4beta-methylzymosterol + ferricytochrome b5 + ferricytochrome b5 [GO_REF:0000123]
   occurs in: cytosol [GO_REF:0000123]
   part of: ergosterol biosynthetic process [GO_REF:0000123]
   provides input for step 10 (ERG25 C-4 methylsterol oxidase activity) [automatically integrated combinatorial: GO_REF:0000123]

10. C-4 methylsterol oxidase activity, enabled by ERG25 [automatically integrated combinatorial: GO_REF:0000123]
   hydron + dioxygen + 4alpha-hydroxymethyl-4beta-methylzymosterol + ferrocytochrome b5 => water + 4beta-methylzymosterol-4-carbaldehyde + ferricytochrome b5 [GO_REF:0000123]
   occurs in: cytosol [GO_REF:0000123]
   part of: ergosterol biosynthetic process [GO_REF:0000123]
   provides input for step 11 (ERG25 C-4 methylsterol oxidase activity) [automatically integrated combinatorial: GO_REF:0000123]

11. C-4 methylsterol oxidase activity, enabled by ERG25 [automatically integrated combinatorial: GO_REF:0000123]
   hydron + dioxygen + 4beta-methylzymosterol-4-carbaldehyde + ferrocytochrome b5 => water + 4beta-methylzymosterol-4alpha-carboxylate + ferricytochrome b5 [GO_REF:0000123]
   occurs in: cytosol [GO_REF:0000123]
   part of: ergosterol biosynthetic process [GO_REF:0000123]
   provides input for step 12 (ERG26 3-beta-hydroxysteroid dehydrogenase [NAD(P)+]/C4-decarboxylase activity) [automatically integrated combinatorial: GO_REF:0000123]

12. 3-beta-hydroxysteroid dehydrogenase [NAD(P)+]/C4-decarboxylase activity, enabled by ERG26 [automatically integrated combinatorial: GO_REF:0000123]
   NAD(P)(+) + 4beta-methylzymosterol-4alpha-carboxylate => NAD(P)H + 3-dehydro-4alpha-methylzymosterol + carbon dioxide [GO_REF:0000123]
   occurs in: cytosol [GO_REF:0000123]
   part of: ergosterol biosynthetic process [GO_REF:0000123]
   provides input for step 13 (ERG27 3-beta-hydroxysteroid 3-dehydrogenase (NADP+) activity) [automatically integrated combinatorial: GO_REF:0000123]

13. 3-beta-hydroxysteroid 3-dehydrogenase (NADP+) activity, enabled by ERG27 [automatically integrated combinatorial: GO_REF:0000123]
   3-dehydro-4alpha-methylzymosterol + hydron + NADPH(4-) => 4alpha-methylzymosterol + NADP(3-) [GO_REF:0000123]
   occurs in: cytosol [GO_REF:0000123]
   part of: ergosterol biosynthetic process [GO_REF:0000123]
   provides input for step 14 (ERG25 C-4 methylsterol oxidase activity) [automatically integrated combinatorial: GO_REF:0000123]

14. C-4 methylsterol oxidase activity, enabled by ERG25 [automatically integrated combinatorial: GO_REF:0000123]
   hydron + dioxygen + 4alpha-methylzymosterol + ferrocytochrome b5 => 4alpha-hydroxymethylzymosterol + water + ferricytochrome b5 [GO_REF:0000123]
   occurs in: cytosol [GO_REF:0000123]
   part of: ergosterol biosynthetic process [GO_REF:0000123]
   provides input for step 15 (ERG25 C-4 methylsterol oxidase activity) [automatically integrated combinatorial: GO_REF:0000123]

15. C-4 methylsterol oxidase activity, enabled by ERG25 [automatically integrated combinatorial: GO_REF:0000123]
   4alpha-hydroxymethylzymosterol + hydron + dioxygen + ferrocytochrome b5 => 4alpha-formylzymosterol + water + ferricytochrome b5 [GO_REF:0000123]
   occurs in: cytosol [GO_REF:0000123]
   part of: ergosterol biosynthetic process [GO_REF:0000123]
   provides input for step 16 (ERG25 C-4 methylsterol oxidase activity) [automatically integrated combinatorial: GO_REF:0000123]

16. C-4 methylsterol oxidase activity, enabled by ERG25 [automatically integrated combinatorial: GO_REF:0000123]
   4alpha-formylzymosterol + hydron + dioxygen + ferrocytochrome b5 => 4alpha-carboxyzymosterol(1-) + water + ferricytochrome b5 [GO_REF:0000123]
   occurs in: cytosol [GO_REF:0000123]
   part of: ergosterol biosynthetic process [GO_REF:0000123]
   provides input for step 17 (ERG26 3-beta-hydroxysteroid dehydrogenase [NAD(P)+]/C4-decarboxylase activity) [automatically integrated combinatorial: GO_REF:0000123]

17. 3-beta-hydroxysteroid dehydrogenase [NAD(P)+]/C4-decarboxylase activity, enabled by ERG26 [automatically integrated combinatorial: GO_REF:0000123]
   NAD(P)(+) + 4alpha-carboxyzymosterol(1-) => NAD(P)H + carbon dioxide + zymosterone [GO_REF:0000123]
   occurs in: cytosol [GO_REF:0000123]
   part of: ergosterol biosynthetic process [GO_REF:0000123]
   provides input for step 18 (ERG27 3-beta-hydroxysteroid 3-dehydrogenase (NADP+) activity) [automatically integrated combinatorial: GO_REF:0000123]

18. 3-beta-hydroxysteroid 3-dehydrogenase (NADP+) activity, enabled by ERG27 [automatically integrated combinatorial: GO_REF:0000123]
   hydron + zymosterone + NADPH(4-) => zymosterol + NADP(3-) [GO_REF:0000123]
   occurs in: cytosol [GO_REF:0000123]
   part of: ergosterol biosynthetic process [GO_REF:0000123]
   provides input for step 19 (ERG6 sterol 24-C-methyltransferase activity) [automatically integrated combinatorial: GO_REF:0000123]

19. sterol 24-C-methyltransferase activity, enabled by ERG6 [automatically integrated combinatorial: GO_REF:0000123]
   zymosterol + S-adenosyl-L-methionine zwitterion => hydron + fecosterol + S-adenosyl-L-homocysteine zwitterion [GO_REF:0000123]
   occurs in: cytosol [GO_REF:0000123]
   part of: ergosterol biosynthetic process [GO_REF:0000123]
   provides input for step 20 (ERG2 activity) [automatically integrated combinatorial: GO_REF:0000123]

20. activity of ERG2 [automatically integrated combinatorial: GO_REF:0000123]
   fecosterol => 9xi-episterol [GO_REF:0000123]
   occurs in: cytosol [GO_REF:0000123]
   part of: ergosterol biosynthetic process [GO_REF:0000123]
   provides input for step 21 (ERG3 delta7-sterol 5(6)-desaturase activity) [automatically integrated combinatorial: GO_REF:0000123]

21. delta7-sterol 5(6)-desaturase activity, enabled by ERG3 [automatically integrated combinatorial: GO_REF:0000123]
   hydron + dioxygen + 9xi-episterol + chemical entity => water + ergosta-5,7,24(28)-trien-3beta-ol + chemical entity [GO_REF:0000123]
   occurs in: cytosol [GO_REF:0000123]
   part of: ergosterol biosynthetic process [GO_REF:0000123]
   provides input for step 22 (ERG5 C-22 sterol desaturase (NADPH) activity) [automatically integrated combinatorial: GO_REF:0000123]

22. C-22 sterol desaturase (NADPH) activity, enabled by ERG5 [automatically integrated combinatorial: GO_REF:0000123]
   dioxygen + ergosta-5,7,24(28)-trien-3beta-ol => water + ergosta-5,7,22,24(28)-tetraen-3beta-ol [GO_REF:0000123]
   occurs in: cytosol [GO_REF:0000123]
   part of: ergosterol biosynthetic process [GO_REF:0000123]
   provides input for step 23 (ERG4 Delta24(24-1) sterol reductase activity) [automatically integrated combinatorial: GO_REF:0000123]

23. Delta24(24-1) sterol reductase activity, enabled by ERG4 [automatically integrated combinatorial: GO_REF:0000123]
   hydron + ergosta-5,7,22,24(28)-tetraen-3beta-ol + NADPH(4-) => ergosterol + NADP(3-) [GO_REF:0000123]
   occurs in: cytosol [GO_REF:0000123]
   part of: ergosterol biosynthetic process [GO_REF:0000123]

Gene products: ERG1, ERG11, ERG2, ERG20, ERG24, ERG25, ERG26, ERG27, ERG3, ERG4, ERG5, ERG6, ERG7, ERG9

Model: ergosterol biosynthesis